Relations of Homo sapiens MIR3158-1 in Comparative Toxicogenomics Database, through Pathway Commons

MIR3158-1 is affected by Aflatoxin B2 alpha [PMID 30157460]; benzo[a]pyrene [PMID 30157460]; benzo[e]pyrene [PMID 30157460]; methapyrilene [PMID 30157460]; sodium arsenite [PMID 34032870].